Lidoflazine
Bos taurus, Comparative Toxicogenomics Database, MeSH D008013

Effects on cell and tissue processes:
- Lidoflazine inhibits the reaction [Potassium results in increased catecholamine secretion], in Adrenal Medulla, Chromaffin Cells, Cells, Cultured (PMID 9151946)
- Lidoflazine inhibits the reaction [Ruthenium Red results in decreased release of sequestered calcium ion into cytosol], in Adrenal Medulla, Mitochondria (PMID 7540145)
